Organism: Homo sapiens

Receptors in cell-cell communication lists:
1. ITGA2B (Integrin alpha-IIb): listed by CellTalkDB, Cellinker (via LIANA), ConnectomeDB2025, LIANA consensus, LRdb, NicheNet v1, NicheNet v2, OmniPath ligrecextra, Ramilowski 2015, connectomeDB2020, iTALK; plasma membrane ligand; inferred from the human pair; literature supported; stimulation; PMID 15355350, 12477717
2. ITGA4 (Integrin alpha-4): listed by CellTalkDB, Cellinker (via LIANA), ConnectomeDB2025, LIANA consensus, LRdb, NicheNet v1, NicheNet v2, OmniPath ligrecextra, Ramilowski 2015, connectomeDB2020, iTALK; plasma membrane ligand; literature supported; predicted; PMID 11435317
3. ITGAL (Integrin alpha-L): listed by CellTalkDB, Cellinker (via LIANA), ConnectomeDB2025, LIANA consensus, LRdb, NicheNet v1, NicheNet v2, OmniPath ligrecextra, Ramilowski 2015, connectomeDB2020, iTALK; plasma membrane ligand; inferred from the human pair; literature supported; stimulation; PMID 10846180, 15355350
4. ITGAM (Integrin alpha-M): listed by CellTalkDB, Cellinker (via LIANA), ConnectomeDB2025, LIANA consensus, LRdb, NicheNet v1, NicheNet v2, OmniPath ligrecextra, Ramilowski 2015, connectomeDB2020, iTALK; plasma membrane ligand; literature supported; stimulation; PMID 10846180, 15355350
5. ITGAV (Integrin alpha-V): listed by CellTalkDB, Cellinker (via LIANA), ConnectomeDB2025, LIANA consensus, LRdb, NicheNet v1, NicheNet v2, OmniPath ligrecextra, Ramilowski 2015, connectomeDB2020, iTALK; plasma membrane ligand; literature supported; stimulation; PMID 15355350, 11435317
6. ITGB1 (Integrin beta-1): listed by CellTalkDB, Cellinker (via LIANA), ConnectomeDB2025, LIANA consensus, LRdb, NicheNet v1, NicheNet v2, OmniPath ligrecextra, Ramilowski 2015, connectomeDB2020, iTALK; plasma membrane ligand; literature supported; predicted; PMID 11435317, 16189514
7. ITGB2 (Integrin beta-2): listed by CellTalkDB, Cellinker (via LIANA), ConnectomeDB2025, LIANA consensus, LRdb, NicheNet v1, NicheNet v2, OmniPath ligrecextra, Ramilowski 2015, connectomeDB2020, iTALK; plasma membrane ligand; literature supported; stimulation; PMID 15355350, 12694184, 10846180, 16985175, 16189514
8. ITGB3 (Integrin beta-3): listed by CellTalkDB, Cellinker (via LIANA), ConnectomeDB2025, LIANA consensus, LRdb, NicheNet v1, NicheNet v2, OmniPath ligrecextra, Ramilowski 2015, connectomeDB2020, iTALK; plasma membrane ligand; inferred from the human pair; literature supported; stimulation; PMID 15355350
9. RHAG (Ammonium transporter Rh type A): listed by Baccin 2019 (via LIANA), CellTalkDB, Cellinker (via LIANA), LIANA consensus, LRdb, NicheNet v2, OmniPath ligrecextra, Ramilowski 2015, iTALK; literature supported; PMID 8563755, 16189514
10. ITGB2+ITGAL: listed by CellPhoneDB v5, ICELLNET v2; Adhesion by ICAM; ligand-receptor; Cell adhesion; PMID 35922511
11. ITGA2B+ITGB3: listed by Baccin 2019 (via LIANA)
12. ITGA4+ITGB1: listed by Baccin 2019 (via LIANA)
13. ITGAV+ITGB3: listed by Baccin 2019 (via LIANA)
14. ITGAX (Integrin alpha-X): listed by ConnectomeDB2025; PMID 16985175
15. ITGB5 (Integrin beta-5): listed by ConnectomeDB2025; PMID 11435317

Ligand: ICAM4
Protein name: Intercellular adhesion molecule 4